Automatic matches of the figure's words to Homo sapiens gene names (unchecked): MAPK11, MAPK10, MAPK3, RORC, MAPK9, MAPK12, MAPK14, MAPK13, MAPK8, MAPK1

Caption: Developmental pathways in Saccharomyces cerevisiae. Yeast cells detect and transduce information on nutrients and pH through the combined action of the cAMP-PKA, SNF1/AMPK, TOR, Kss1-MAPK, and Rim101 pathways. The networks on the left (A,C,E) depict the effects of the inducing signals on each pathway and the effects of each pathway on three developmental phenotypes: pseudohyphal growth (B), complex colony morphology (D), and sporulation (F). Arrows indicate enhancing/activating effects; bars indicate repressive effects. The dashed lines indicate pathway activity in the face of repressive signals.
Paper: Pleiotropic Signaling Pathways Orchestrate Yeast Development. Joshua A. Granek, et al. Curr Opin Microbiol. ;14(6):676-681. PMC3230781, F1
Pathway figure: Developmental pathways in Saccharomyces cerevisiae
